Chorismate biosynthesis in Dictyoglomus thermophilum (strain ATCC 35947 / DSM 3960 / H-6-12)

Class: Metabolic intermediate biosynthesis

Sub-pathway: chorismate from D-erythrose 4-phosphate and phosphoenolpyruvate
Step 2 of 7: 3-dehydroquinate synthase, gene aroB (DICTH_0914), UniProt B5YE18, EC 4.2.3.4
  7-phospho-2-dehydro-3-deoxy-D-arabino-heptonate = 3-dehydroquinate + phosphate [RHEA:21968]
  Cofactors: Co(2+), Zn(2+), NAD(+)
  Location: Cytoplasm
  Evidence for the pathway: by sequence model
Step 4 of 7: Shikimate dehydrogenase (NADP(+)), gene aroE (DICTH_0912), UniProt B5YE16, EC 1.1.1.25
  shikimate + NADP(+) = 3-dehydroshikimate + NADPH + H(+) [RHEA:17737]
  Evidence for the pathway: by sequence model
